3-phenylpropanoate degradation in Burkholderia vietnamiensis (strain G4 / LMG 22486) (Burkholderia cepacia (strain R1808))

Class: Aromatic compound metabolism

Member: 3-(3-hydroxy-phenyl)propionate/3-hydroxycinnamic acid hydroxylase 1, gene mhpA1 (Bcep1808_5388), UniProt A4JPY1, EC 1.14.13.127
  3-(3-hydroxyphenyl)propanoate + NADH + O2 + H(+) = 3-(2,3-dihydroxyphenyl)propanoate + NAD(+) + H2O [RHEA:24785]
  (2E)-3-(3-hydroxyphenyl)prop-2-enoate + NADH + O2 + H(+) = (2E)-3-(2,3-dihydroxyphenyl)prop-2-enoate + NAD(+) + H2O [RHEA:27846]
  Cofactors: FAD
  Function: Catalyzes the insertion of one atom of molecular oxygen into position 2 of the phenyl ring of 3-(3-hydroxyphenyl)propionate (3-HPP) and hydroxycinnamic acid (3HCI).
  Evidence for the pathway: by sequence model
Member: 3-(3-hydroxy-phenyl)propionate/3-hydroxycinnamic acid hydroxylase 2, gene mhpA2 (Bcep1808_5589), UniProt A4JQH4, EC 1.14.13.127
  3-(3-hydroxyphenyl)propanoate + NADH + O2 + H(+) = 3-(2,3-dihydroxyphenyl)propanoate + NAD(+) + H2O [RHEA:24785]
  (2E)-3-(3-hydroxyphenyl)prop-2-enoate + NADH + O2 + H(+) = (2E)-3-(2,3-dihydroxyphenyl)prop-2-enoate + NAD(+) + H2O [RHEA:27846]
  Cofactors: FAD
  Evidence for the pathway: by sequence model
Member: 2,3-dihydroxyphenylpropionate/2,3-dihydroxicinnamic acid 1,2-dioxygenase, gene mhpB (Bcep1808_5387), UniProt A4JPY0, EC 1.13.11.16
  3-(2,3-dihydroxyphenyl)propanoate + O2 = (2Z,4E)-2-hydroxy-6-oxonona-2,4-dienedioate + H(+) [RHEA:23840]
  (2E)-3-(2,3-dihydroxyphenyl)prop-2-enoate + O2 = (2Z,4E,7E)-2-hydroxy-6-oxonona-2,4,7-trienedioate + H(+) [RHEA:25054]
  Cofactors: Fe(2+)
  Evidence for the pathway: by sequence model
Member: 2-hydroxy-6-oxononadienedioate/2-hydroxy-6-oxononatrienedioate hydrolase, gene mhpC (Bcep1808_5382), UniProt A4JPX5, EC 3.7.1.14
  (2Z,4E)-2-hydroxy-6-oxonona-2,4-dienedioate + H2O = (2Z)-2-hydroxypenta-2,4-dienoate + succinate + H(+) [RHEA:34187]
  (2Z,4E,7E)-2-hydroxy-6-oxonona-2,4,7-trienedioate + H2O = (2Z)-2-hydroxypenta-2,4-dienoate + fumarate + H(+) [RHEA:34191]
  Evidence for the pathway: by sequence model
Member: 2-keto-4-pentenoate hydratase, gene mhpD (Bcep1808_5386), UniProt A4JPX9, EC 4.2.1.80
  (S)-4-hydroxy-2-oxopentanoate = (2Z)-2-hydroxypenta-2,4-dienoate + H2O [RHEA:22580]
  Cofactors: a divalent metal cation
  Function: Catalyzes the conversion of 2-hydroxypentadienoic acid (enolic form of 2-oxopent-4-enoate) to 4-hydroxy-2-ketopentanoic acid.
  Evidence for the pathway: by sequence model
